# dehydrogenase/reductase SDR family member 12
KEGG ortholog K11168
Symbol: DHRS12
EC: 1.1.-.-

## Functional classification
  KEGG Orthology (KO) > Not Included in Pathway or Brite > Unclassified: metabolism > Enzymes with EC numbers

## Genes in model organisms
  Homo sapiens (human): DHRS12
  Arabidopsis thaliana (thale cress): AT4G09750
  Danio rerio (zebrafish): dhrs12lb, dhrs12, dhrs12la
  Oryza sativa japonica (Japanese rice): 9267040

## References
  Persson B et al. The SDR (short-chain dehydrogenase/reductase and related enzymes) nomenclature initiative. Chem Biol Interact 178:94-8 (2009) doi:10.1016/j.cbi.2008.10.040
